3-(1H-indazol-5-yl)-N-propylimidazo(1,2-b)pyridazin-6-amine
Homo sapiens, Comparative Toxicogenomics Database, MeSH C572189

3-(1H-indazol-5-yl)-N-propylimidazo(1,2-b)pyridazin-6-amine affects the localization of protein:
- AURKB (PMID 28343997)

Effects on cell and tissue processes:
- 3-(1H-indazol-5-yl)-N-propylimidazo(1,2-b)pyridazin-6-amine promotes the reaction [Etoposide results in increased cellular response to DNA damage stimulus], in HeLa Cells (PMID 28343997)
- 3-(1H-indazol-5-yl)-N-propylimidazo(1,2-b)pyridazin-6-amine promotes the reaction [[Etoposide results in increased cellular response to DNA damage stimulus] which affects organelle inheritance], in HeLa Cells (PMID 28343997)
